Compound prescription-active component-disease-target gene-pathway interaction network
HPLC-MS and Network Pharmacology Analysis to Reveal Quality Markers of Huo-Xue-Jiang-Tang Yin, a Chinese Herbal Medicine for Type 2 Diabetes Mellitus. Qiugu Chen, et al. Evid Based Complement Alternat Med. 2021;2021:1072975. PMC7984925, F8

Compound prescription-active component-disease-target gene-pathway interaction network. The word colors represent different groups: red represents the disease; pink represents the compound prescription; black represents the active component; blue represents the target gene; green represents the pathway; node size and color represent the degree; the degree from low to high represents the node from small to large and the color from orange to cyan; edge size and color represent edgebetweenness; edgebetweenness from low to high represents the edge from thin to thick and the color from orange to cyan.
